EC 1.14.17.2: 4-coumarate 3-monooxygenase (BRENDA)
Class: Oxidoreductases > Acting on paired donors, with incorporation or reduction of molecular oxygen > With reduced ascorbate as one donor, and incorporation of one atom of oxygen into the other donor
deleted, included in EC 1.14.18.1